Primary and Secondary micro-RNA Modulation the Extrinsic Pathway of Apoptosis in Hepatocellular Carcinoma
Primary and Secondary micro-RNA Modulation the Extrinsic Pathway of Apoptosis in Hepatocellular Carcinoma. T. M. Khlebodarova, et al. Mol Biol. 2023;57(2):165-175. PMC10131518, F2

Regulatory expression pathways for miRNA secondary target genes constructed using the ANDSystem. Designations: BCL2 (B-cell lymphoma 2), CCL2 (CC Motif Chemokine Ligand 2), CD (Crohn’s disease, receptor), CD40L (CD40 ligand), CFLAR (CASP8 and FADD like apoptosis regulator), DDIT3 (DNA damage induced transcript 3), FASLG (FAS ligand), FETA (α-fetoprotein), FOXO1 (Forkhead box O protein 1), IL1B/8 (Interleukin 1B/8), ITCH (Itchy E3 ubiquitin-protein ligase), JUN (proto-oncogene, AP-1 transcription factor subunit), M3K1 (Mitogen-activated protein kinase kinase kinase 1), MK14 (Mitogen-activated protein kinase 14), hsa-miR (microRNA Homo sapiens ), NF1 (Nuclear factor 1), NFKB1 (Nuclear factor kappa-B 1), PTPN13/PTN13 (Tyrosine-protein phosphatase nonreceptor type 13), SP1 (Specificity protein 1, transcription factor), STAT3 (Signal transducer and activator of transcription 3), TGFB1 (Transforming growth factor beta 1), TET1 (Ten-eleven translocation 1), TNFRSF10A/TR10A (Tumor necrosis factor receptor superfamily 10A), UCRI (Ubiquinol-cytochrome C reductase iron-sulfur subunits), VEGFA (Vascular endothelial growth factor receptor), ‘canonical’ nf-kappab pathway

Automatic matches of the figure's words to Homo sapiens gene names (unchecked): DDIT3, ITCH, CCL2, CD44, BCL2, VEGFA, TGFB1, CFLAR, FASLG, STAT3, PTPN13, JUN, TNFRSF10A
